Sodium phosphate, monobasic (USP)
KEGG drug D04400
Also called: Anhydrous monobasic sodium phosphate

[Properties]
- Formula: H2PO4. Na
- Exact mass: 119.9588
- Mol weight: 119.98

[Efficacy]
- Pharmaceutic aid (buffering agent)

[Comment]
- Product (mixture): D02954<US> D02955<US> D04402<JP>

[Cross-references]
- CAS: 7558-80-7
- PubChem: 47206283
- LigandBox: D04400
- NIKKAJI: J44.052C
